Esd (MGI:MGI:95421)
Organism: Mus musculus
Type: Gene Ontology causal activity model

Annotated activities:
- Esd has hydrolase activity, acting on ester bonds; part of obsolete organic substance catabolic process (input ester) [direct assay: PMID 216346]
- Esd has hydrolase activity, acting on ester bonds [direct assay: PMID 7444718]